AK3 (adenylate kinase 3)
Signalling relations curated in SPIKE. Organism: Homo sapiens.

Upstream: MYC activates (+) AK3 by transcription regulation. MYC putative target genes [Zeller 2006, PMID 17093053]
Upstream: HIF-1 activates (+) AK3 by transcription regulation [Hirota 2002, PMID 14517667]
Interacts with: DRAP1 (Y2H) [PMID 16189514]; RPS14 (Y2H) [PMID 16189514]; EEF1A1 (Y2H) [PMID 16169070]